Type: protein
Organism: Homo sapiens

Targets:
[this protein] increases the expression of HSPA1A by transcriptional regulation (indirect). PMID 19754877
[this protein] increases the expression of HSPA1B by transcriptional regulation (indirect). PMID 19754877

Regulator: HSPH1
Identifier: Q92598
Protein name: Heat shock protein 105 kDa